RELB: pathway-derived functional interactions
Reactome functional interaction network. Organism: Homo sapiens.

- RELB acts on [catalysis, shared input] RPS27A, UBA3, UBA52, UBB, UBC, UBE2M.
- RELB acts on [expression control] CDKN1A, PIGR, SELE.
- RELB acts on and is acted on by [activation, expression control, same complex, shared input] RELA.
- RELB inhibits (-) [inhibition, same complex, shared input] NFKB2.
- RELB is acted on by [activation, same complex, shared input] BTRC, CHUK, MAP3K14.
- RELB is acted on by [activation] IL12A, IL12B, IL12RB1, IL12RB2, JAK2, TYK2.
- RELB is acted on by [catalysis] ADRM1, PSMA1, PSMA2, PSMA3, PSMA4, PSMA5, PSMA6, PSMA7, PSMB1, PSMB2, PSMB3, PSMB4, PSMB5, PSMB6, PSMB7, PSMC1, PSMC2, PSMC3, PSMC4, PSMC5, PSMC6, PSMD1, PSMD11, PSMD12, PSMD13, PSMD14, PSMD2, PSMD3, PSMD6, PSMD7, PSMD8, SEM1.
- RELB is acted on by [expression control, same complex, shared input] NFKB1.
- RELB is acted on by [expression control] JUN, USF1.
- RELB is functionally linked, without direction, to [same complex, shared input] CUL1, FBXW11, SKP1.